EC 5.6.1.7: chaperonin ATPase (BRENDA) (part 9 of 9)

Renaturation:
- the separated subunits do not reassemble spontaneously but require ATP and Mg2+ for reassociation; Saccharolobus solfataricus [Knapp 1994]

Application:
- medicine (the Hsp60-p.V98I mutation is associated with Hereditary Spastic Paraplegia); Homo sapiens [Bross 2008]
- medicine (the enzyme can be used as a vaccine candidate against Mycoplasma gallisepticum, a common and widespread cause of chronic respiratory disease in poultry); Mycoplasma gallisepticum [Tan 2015]
- molecular biology (CPN10 and CPN60.2 are suitable markers for the mitochondria of Leishmania spp.); Leishmania donovani [Zamora-Veyl 2005]
- molecular biology (the development of a spectroscopic actin folding assay that allows actin folding by CCT to be monitored in real time through labeling with the environmentally sensitive dye acrylodan. This approach allows greater sensitivity in the measurement of actin folding kinetics than gel electrophoresis-based assays, and is used to observe the effects of ATP concentration and temperature on the rate of actin folding); Saccharomyces cerevisiae [Stuart 2011]

Names used:
- archael group II chaperonin; Thermoplasma acidophilum [Hirai 2008]
- archaeosome; Saccharolobus shibatae [Quaite-Randall 1995]
- bacterial chaperonin; Escherichia coli [Tehver 2008]
- bacteriophage-version of GroES; Tequatrovirus T4 [Clare 2009]
- CCT; Bos taurus, Ochlerotatus triseriatus, Saccharomyces cerevisiae, Methanococcus maripaludis, Glaciozyma antarctica, Caenorhabditis elegans, Arabidopsis thaliana, Homo sapiens [Meyer 2003, Blitvich 2001, Kafri 2003, Stuart 2011, Lopez 2015, Korobko 2016, Gruber 2017, Yusof 2019, Pouchucq 2018, Chen 2023, Vitlin Gruber 2018, Cuellar 2019]
- CCT ATPase; Mus musculus, Homo sapiens, Saccharomyces cerevisiae, Bos taurus [Willison 2018]
- CCT1 (subunit); Mus musculus, Homo sapiens, Saccharomyces cerevisiae, Bos taurus [Willison 2018, Gruber 2017]
- CCT1 (thermosome subunit 1); Haloferax volcanii [Large 2002]
- CCT2 (subunit); Mus musculus, Homo sapiens, Saccharomyces cerevisiae, Bos taurus [Willison 2018, Gruber 2017]
- CCT2 (thermosome subunit 2, has weak ATPase activity); Haloferax volcanii [Large 2002]
- CCT3; Haloferax volcanii [Large 2002]
- CCT3 (subunit); Mus musculus, Homo sapiens, Saccharomyces cerevisiae, Bos taurus [Willison 2018, Gruber 2017]
- CCT4; Caenorhabditis elegans [Chen 2023]
- CCT4 (subunit); Mus musculus, Homo sapiens, Saccharomyces cerevisiae, Bos taurus [Willison 2018, Gruber 2017]
- CCT5 (subunit); Mus musculus, Homo sapiens, Saccharomyces cerevisiae, Bos taurus [Willison 2018, Gruber 2017]
- CCT6 (subunit); Mus musculus, Homo sapiens, Saccharomyces cerevisiae, Bos taurus [Willison 2018, Gruber 2017]
- CCT7 (subunit); Mus musculus, Homo sapiens, Saccharomyces cerevisiae, Bos taurus [Willison 2018, Gruber 2017]
- CCT8 (subunit); Mus musculus, Homo sapiens, Saccharomyces cerevisiae, Bos taurus [Willison 2018, Gruber 2017]
- chaperonin; Escherichia coli, Thermococcus sp., Pseudomonas phage EL, Chlamydomonas reinhardtii, Pisum sativum, Arabidopsis thaliana, Brassica napus, Thermoplasma acidophilum, Thermococcus kodakarensis, Mycobacterium tuberculosis, Chlamydia trachomatis, Methanococcus maripaludis, Saccharomyces cerevisiae, Carboxydothermus hydrogenoformans, Glaciozyma antarctica, Bos taurus, Caenorhabditis elegans, Homo sapiens [Chapman 2009, Kanzaki 2008, Clare 2009, Semenyuk 2015, Troesch 2015, Suzuki 2016, Mizobata 2018, Yan 2018, Shoemark 2018, Gao 2015, Chilukoti 2016, Illingworth 2017, Molugu 2015, Lopez 2015, Yamamoto 2016, Korobko 2016, An 2017, Lorimer 2018, Mao 2015, Gruber 2017, Wang 2018, Boshoff 2015, Yusof 2019, Pouchucq 2018, Chen 2023]
- chaperonin; further papers [Vitlin Gruber 2018, Puri 2019, Singh 2020, Rodriguez-Vazquez 2021, Cuellar 2019, Zhao 2018b, Bracher 2020, Wang 2019]
- chaperonin 10; Entamoeba histolytica [van der Giezen 2005]
- chaperonin 60; Arabidopsis thaliana [Mao 2015]
- chaperonin 60.2; Mycobacterium tuberculosis [Qamra 2004]
- chaperonin 60B1; Chlamydomonas reinhardtii [Zhang 2016]
- chaperonin alpha subunit; Thermococcus sp., Thermoplasma acidophilum [Yoshida 2002, Yoshida 2007, Hirai 2008]
- chaperonin ATPase; Escherichia coli, Homo sapiens [Tang 2008, Bross 2008]
- chaperonin beta subunit; Thermococcus sp. [Yoshida 2002, Yoshida 2007]
- chaperonin CCT; Saccharomyces cerevisiae, Tetrahymena thermophila [McCormack 2009, Amit 2010, Seixas 2010]
- chaperonin complex TRiC; Saccharomyces cerevisiae [Pan 2010]
- chaperonin containing T-complex polypeptide 1; Ochlerotatus triseriatus, Bos taurus [Blitvich 2001, Kafri 2003]
- chaperonin containing TCP-1subunit 4; Caenorhabditis elegans [Chen 2023]
- chaperonin containing TCP1; Saccharomyces cerevisiae [Stuart 2011]
- chaperonin GroEL; Escherichia coli, Escherichia coli BL21, Mycoplasma gallisepticum [Chaudhry 2004, Chapman 2009, BRENDA reference 699544, Chaudhuri 2009, Tan 2015, Melkani 2012, Koike-Takeshita 2014, Saibil 2013, Haldar 2015]
- chaperonin GroEL/ES; Escherichia coli [Kim 2010]
- chaperonin TF55; Saccharolobus shibatae [Koeck 1998]
- chaperonin-containing t-complex polypeptide 1; Saccharomyces cerevisiae [Korobko 2016]
- chaperonin-containing TCP-1; Saccharomyces cerevisiae, Mus musculus, Homo sapiens, Bos taurus [McCormack 2009, Amit 2010, Willison 2018]
- chloroplast chaperonin; Chlamydomonas reinhardtii, Arabidopsis thaliana [Zhao 2018a]
- co-chaperonin GroES; Escherichia coli [Tehver 2008, Chaudhuri 2009]
- cPKA (isoform); Thermococcus kodakarensis [Gao 2015]
- CPN; Methanococcus maripaludis, Carboxydothermus hydrogenoformans [Douglas 2011, Ogawa 2018, An 2016, Lopez 2015, An 2017]
- CPN10; Leishmania donovani, Entamoeba histolytica [Zamora-Veyl 2005, van der Giezen 2005]
- Cpn60; Chlamydomonas reinhardtii, Pisum sativum, Arabidopsis thaliana, Brassica napus [Troesch 2015, Mao 2015, Zhao 2018a]
- Cpn60-1; Rhizobium leguminosarum [George 2004]
- Cpn60-2; Rhizobium leguminosarum [George 2004]
- Cpn60-3; Rhizobium leguminosarum [George 2004]
- CPN60.2 (GroES homologue); Leishmania donovani [Zamora-Veyl 2005]
- Cpn60alpha1 (subunit); Arabidopsis thaliana [Zhao 2018a]
- Cpn60alpha2 (subunit); Arabidopsis thaliana [Vitlin Gruber 2018]
- CPN60beta1 (subunit); Chlamydomonas reinhardtii, Arabidopsis thaliana [Zhang 2016, Zhao 2018a]
- Cpn60beta2 (subunit); Arabidopsis thaliana [Zhao 2018a]
- Cpn60beta3 (subunit); Arabidopsis thaliana [Zhao 2018a]
- Cpn60beta4 (subunit); Arabidopsis thaliana [Zhao 2018a]
- gp146; Pseudomonas phage EL [Semenyuk 2015, Bracher 2020]
- gp23; Tequatrovirus T4 [Clare 2009]
- gp246; Pseudomonas phage OBP [Semenyuk 2016]
- gp31; Tequatrovirus T4 [Clare 2009]
- GroEl; Bacillus subtilis, Escherichia coli, Wolbachia endosymbiont of Dirofilaria immitis, Mycoplasma gallisepticum, Chlamydia trachomatis [Endo 2006, Chaudhuri 2005, Khor 2004, Bartolucci 2005, Cabo-Bilbao 2006, Bazzocchi 2004, Horst 2005, Melkani 2008, Bonshtien 2007, Bross 2008, Danziger 2006, Li 2009, Tehver 2008, Clare 2009, Chapman 2008, Hosono 2008, Tyagi 2010, Illingworth 2011, Chen 2011, Tan 2015, Illingworth 2015, Skjaerven 2015, Dalton 2015, Hayer-Hartl 2016, Suzuki 2016]
- GroEl; further papers [Mizobata 2018, Yan 2018, Illingworth 2017, Molugu 2015, Yamamoto 2016, Lorimer 2018, Wang 2018, Boshoff 2015, Puri 2019, Singh 2020]
- GroEl (relaxed state and taut state); Escherichia coli [Grason 2008]
- GroEL ATPase; Escherichia coli [Tang 2008]
- GroEL chaperonin; Escherichia coli [van Duijn 2006, Clare 2012]
- GroEL-GroES; Escherichia coli [Chaudhuri 2009]
- GroEL-GroES complex (cis-ring); Thermus thermophilus HB8 [Kanno 2009]
- GroEL-GroES-ADP homolog; Thermus thermophilus [Shimamura 2004]
- GroEL-like chaperonin; Pseudomonas phage OBP [Semenyuk 2016]
- GroEL/GroES; Escherichia coli [Jones 2006, Tokuriki 2009]
- GroEL/GroES chaperonin system; Methanosarcina mazei [Figueiredo 2004]
- groEL2; Mycobacterium tuberculosis, Chlamydia trachomatis [Chilukoti 2016, Illingworth 2017]
- groEL3; Chlamydia trachomatis [Illingworth 2017]
- GroELx; Amoeba proteus [Jung 2001]
- GroES; Escherichia coli [Grason 2008]
- group I chaperonin; Mycoplasma gallisepticum, Escherichia coli [Tan 2015, Dalton 2015]
- group II chaperonin; Thermococcus sp., Methanococcus maripaludis [Kanzaki 2008, Douglas 2011, Zhang 2011, Ogawa 2018]
- group III chaperonin; Carboxydothermus hydrogenoformans [An 2016]
- heat shock protein 10; Trypanosoma cruzi [Fernandes 2005]
- heat shock protein 60; Homo sapiens [Wadhwa 2005, Wang 2019]
- heat shock protein chaperonin 60.2; Mycobacterium tuberculosis [Qamra 2004]
- HSP10; Trypanosoma cruzi [Fernandes 2005]
- Hsp100; Arabidopsis thaliana [Troesch 2015]
- Hsp60; Homo sapiens, Mycoplasma gallisepticum [Wadhwa 2005, Bross 2008, Tan 2015, Rodriguez-Vazquez 2021, Wang 2019]
- Hsp65; Mycobacterium tuberculosis [Qamra 2004]
- Hsp70; Chlamydomonas reinhardtii, Arabidopsis thaliana [Troesch 2015]
- Hsp90; Chlamydomonas reinhardtii, Arabidopsis thaliana [Troesch 2015]
- Hsp90a; Danio rerio [Hawkins 2008]
- HspD1; Homo sapiens [Wang 2019]
- major viral capsid protein; Tequatrovirus T4 [Clare 2009]
- MG GroEL; Mycoplasma gallisepticum [Tan 2015]
- Mja-cpn; Methanocaldococcus jannaschii [Hongo 2006]
- Mm-cpn; Methanococcus maripaludis [Kusmierczyk 2003a, Kusmierczyk 2003b, Zhang 2010]
- Mm-cpn (16 subunit homo-oligomeric chaperonin from archaea Methanococcus maripaludis (Mm-cpn) is used); Methanococcus maripaludis [Zhang 2011]
- PAB; Arabidopsis thaliana [Mao 2015]
- Pf Cpn; Pyrococcus furiosus [Luo 2009]
- PfCPN; Pyrococcus furiosus [Chen 2007, Chen 2009]
- Pfu-cpn; Pyrococcus furiosus [Hongo 2006]
- phiEL; Pseudomonas phage EL [Bracher 2020]
- Pho-cpn; Pyrococcus horikoshii [Hongo 2006]
- SR1-GroEL; Escherichia coli [Panda 2004]
- Ta-cpn alpha; Thermoplasma acidophilum [Hirai 2008]
- Ta-cpn alpha1 (monomeric enzyme form); Thermoplasma acidophilum [Noi 2009]
- Ta-cpn beta1 (monomeric enzyme form); Thermoplasma acidophilum [Noi 2009]
- Tac-cpn; Thermoplasma acidophilum [Hongo 2006]
- TCP-1 chaperonin complex; Homo sapiens [Yi 2006]
- TCP1-1 ring complex; Glaciozyma antarctica [Yusof 2019]
- TCP1-ringcomplex; Bos taurus [Meyer 2003]
- TF55; Saccharolobus shibatae [Koeck 1998]
- thermosome; Sulfurisphaera tokodaii, Thermoplasma acidophilum [Nakamura 1997, Shoemark 2018]
- TriC; Bos taurus, Homo sapiens, Methanococcus maripaludis, Saccharomyces cerevisiae, Glaciozyma antarctica [Meyer 2003, Yi 2006, Lopez 2015, Korobko 2016, Gruber 2017, Yusof 2019, Pouchucq 2018]

References:
[George 2004] George, R.; Kelly, S.M.; Price, N.C.; Erbse, A.; Fisher, M.; Lund, P.A. Three GroEL homologues from Rhizobium leguminosarum have distinct in vitro properties (2004), Biochem. Biophys. Res. Commun., 324, 822-828.
[Kusmierczyk 2003a] Kusmierczyk, A.R.; Martin, J. Nucleotide-dependent protein folding in the type II chaperonin from the mesophilic archaeon Methanococcus maripaludis (2003), Biochem. J., 371, 669-673.
[Meyer 2003] Meyer, A.S.; Gillespie, J.R.; Walther, D.; Millet, I.S.; Doniach, S.; Frydman, J. Closing the folding chamber of the eukaryotic chaperonin requires the transition state of ATP hydrolysis (2003), Cell, 113, 369-381.
[Blitvich 2001] Blitvich, B.J.; Rayms-Keller, A.; Blair, C.D.; Beaty, B.J. Complete cDNA and deduced amino acid sequence of the chaperonin containing T-complex polypeptide 1 (CCT) delta subunit from Aedes triseriatus mosquitoes (2001), DNA Seq., 12, 203-208.
[Large 2002] Large, A.T.; Kovacs, E.; Lund, P.A. Properties of the chaperonin complex from the halophilic archaeon Haloferax volcanii (2002), FEBS Lett., 532, 309-312.
[Kusmierczyk 2003b] Kusmierczyk, A.R.; Martin, J. Nested cooperativity and salt dependence of the ATPase activity of the archaeal chaperonin Mm-cpn (2003), FEBS Lett., 547, 201-204.
[Kafri 2003] Kafri, G.; Horovitz, A. Transient kinetic analysis of ATP-induced allosteric transitions in the eukaryotic chaperonin containing TCP-1 (2003), J. Mol. Biol., 326, 981-987.
[Yoshida 2002] Yoshida, T.; Ideno, A.; Suzuki, R.; Yohda, M.; Maruyama, T. Two kinds of archaeal group II chaperonin subunits with different thermostability in Thermococcus strain KS-1 (2002), Mol. Microbiol., 44, 761-769.
[Jung 2001] Jung, G.H.; Ahn, T.I. Purification and characterization of the GroESLx chaperonins from the symbiotic X-bacteria in Amoeba proteus (2001), Protein Expr. Purif., 23, 459-467.
[Wadhwa 2005] Wadhwa, R.; Takano, S.; Kaur, K.; Aida, S.; Yaguchi, T.; Kaul, Z.; Hirano, T.; Taira, K.; Kaul, S.C. Identification and characterization of molecular interactions between mortalin/mtHsp70 and HSP60 (2005), Biochem. J., 391, 185-190.
[Endo 2006] Endo, A.; Sasaki, M.; Maruyama, A.; Kurusu, Y. Temperature adaptation of Bacillus subtilis by chromosomal groEL replacement (2006), Biosci. Biotechnol. Biochem., 70, 2357-2362.
[Chaudhuri 2005] Chaudhuri, T.K.; Gupta, P. Factors governing the substrate recognition by GroEL chaperone: a sequence correlation approach (2005), Cell Stress Chaperones, 10, 24-36.
[Fernandes 2005] Fernandes, M.; Silva, R.; Roessle, S.C.; Bisch, P.M.; Rondinelli, E.; Urmenyi, T.P. Gene characterization and predicted protein structure of the mitochondrial chaperonin HSP10 of Trypanosoma cruzi (2005), Gene, 349, 135-142.
[Yi 2006] Yi, C.; Li, S.; Wang, J.; Wei, N.; Deng, X.W. Affinity purification reveals the association of WD40 protein constitutive photomorphogenic 1 with the hetero-oligomeric TCP-1 chaperonin complex in mammalian cells (2006), Int. J. Biochem. Cell Biol., 38, 1076-1083.
[van Duijn 2006] van Duijn, E.; Simmons, D.A.; van den Heuvel, R.H.; Bakkes, P.J.; van Heerikhuizen, H.; Heeren, R.M.; Robinson, C.V.; van der Vies, S.M.; Heck, A.J. Tandem mass spectrometry of intact GroEL-substrate complexes reveals substrate-specific conformational changes in the trans ring (2006), J. Am. Chem. Soc., 128, 4694-4702.
[Qamra 2004] Qamra, R.; Mande, S.C. Crystal structure of the 65-kilodalton heat shock protein, chaperonin 60.2, of Mycobacterium tuberculosis (2004), J. Bacteriol., 186, 8105-8113.
[Figueiredo 2004] Figueiredo, L.; Klunker, D.; Ang, D.; Naylor, D.J.; Kerner, M.J.; Georgopoulos, C.; Hartl, F.U.; Hayer-Hartl, M. Functional characterization of an archaeal GroEL/GroES chaperonin system: significance of substrate encapsulation (2004), J. Biol. Chem., 279, 1090-1099.
[Khor 2004] Khor, H.K.; Fisher, M.T.; Schoeneich, C. Potential role of methionine sulfoxide in the inactivation of the chaperone GroEL by hypochlorous acid (HOCl) and peroxynitrite(ONOO-) (2004), J. Biol. Chem., 279, 19486-19493.
[Chaudhry 2004] Chaudhry, C.; Horwich, A.L.; Brunger, A.T.; Adams, P.D. Exploring the structural dynamics of the E. coli chaperonin GroEL using translation-libration-screw crystallographic refinement of intermediate states (2004), J. Mol. Biol., 342, 229-245.
[Bartolucci 2005] Bartolucci, C.; Lamba, D.; Grazulis, S.; Manakova, E.; Heumann, H. Crystal structure of wild-type chaperonin GroEL (2005), J. Mol. Biol., 354, 940-951.
[Cabo-Bilbao 2006] Cabo-Bilbao, A.; Spinelli, S.; Sot, B.; Agirre, J.; Mechaly, A.E.; Muga, A.; Guerin, D.M. Crystal structure of the temperature-sensitive and allosteric-defective chaperonin GroELE461K (2006), J. Struct. Biol., 155, 482-492.
[Zamora-Veyl 2005] Zamora-Veyl, F.B.; Kroemer, M.; Zander, D.; Clos, J. Stage-specific expression of the mitochondrial co-chaperonin of Leishmania donovani, CPN10 (2005), Kinetoplastid Biol. Dis., 4, 3.
[van der Giezen 2005] van der Giezen, M.; Leon-Avila, G.; Tovar, J. Characterization of chaperonin 10 (Cpn10) from the intestinal human pathogen Entamoeba histolytica (2005), Microbiology, 151, 3107-3115.
[Jones 2006] Jones, H.; Preuss, M.; Wright, M.; Miller, A.D. The mechanism of GroEL/GroES folding/refolding of protein substrates revisited (2006), Org. Biomol. Chem., 4, 1223-1235.
[Bazzocchi 2004] Bazzocchi, C.; Lecchi, C.; Kramer, L.H.; Genchi, C.; Bandi, C. Sequencing of the complete gene coding for the GroEL of the Wolbachia of Dirofilaria immitis and expression and purification of the recombinant protein (2004), Parassitologia, 46, 307-310.
[Horst 2005] Horst, R.; Bertelsen, E.B.; Fiaux, J.; Wider, G.; Horwich, A.L.; Wuethrich, K. Direct NMR observation of a substrate protein bound to the chaperonin GroEL (2005), Proc. Natl. Acad. Sci. USA, 102, 12748-12753.
[Panda 2004] Panda, M.; Horowitz, P.M. Activation parameters for the spontaneous and pressure-induced phases of the dissociation of single-ring GroEL (SR1) chaperonin (2004), Protein J., 23, 85-94.
[Shimamura 2004] Shimamura, T.; Koike-Takeshita, A.; Yokoyama, K.; Masui, R.; Murai, N.; Yoshida, M.; Taguchi, H.; Iwata, S. Crystal structure of the native chaperonin complex from Thermus thermophilus revealed unexpected asymmetry at the cis-cavity (2004), Structure, 12, 1471-1480.
[Nakamura 1997] Nakamura, N.; Taguchi, H.; Ishii, N.; Yoshida, M.; Suzuki, M.; Endo, I.; Miura, K.; Yohda, M. Purification and molecular cloning of the group II chaperonin from the acidothermophilic archaeon, Sulfolobus sp. strain 7 (1997), Biochem. Biophys. Res. Commun., 236, 727-732.
[Koeck 1998] Koeck, P.J.; Kagawa, H.K.; Ellis, M.J.; Hebert, H.; Trent, J.D. Two-dimensional crystals of reconstituted beta-subunits of the chaperonin TF55 from Sulfolobus shibatae (1998), Biochim. Biophys. Acta, 1429, 40-44.
[Quaite-Randall 1995] Quaite-Randall, E.; Trent, J.D.; Josephs, R.; Joachimiak, A. Conformational cycle of the archaeosome, a TCP1-like chaperonin from Sulfolobus shibatae (1995), J. Biol. Chem., 270, 28818-28823.
[Knapp 1994] Knapp, S.; Schmidt-Krey, I.; Hebert, H.; Bergman, T.; Jörnvall, H.; Ladenstein, R. The molecular chaperonin TF55 from the thermophilic archaeon Sulfolobus solfataricus. A biochemical and structural characterization (1994), J. Mol. Biol., 242, 397-407.
[Melkani 2008] Melkani, G.C.; Sielaff, R.L.; Zardeneta, G.; Mendoza, J.A. Divalent cations stabilize GroEL under conditions of oxidative stress (2008), Biochem. Biophys. Res. Commun., 368, 625-630.
[Hawkins 2008] Hawkins, T.A.; Haramis, A.; Etard, C.; Prodromou, C.; Vaughan, C.K.; Ashworth, R.; Ray, S.; Behra, M.; Holder, N.; Talbot, W.S.; Pearl, L.H.; Strahle, U.; Wilson, S.W. The ATPase-dependent chaperoning activity of Hsp90a regulates thick filament formation and integration during skeletal muscle myofibrillogenesis (2008), Development, 135, 1147-1156.
[Tang 2008] Tang, Y.C.; Chang, H.C.; Chakraborty, K.; Hartl, F.U.; Hayer-Hartl, M. Essential role of the chaperonin folding compartment in vivo (2008), EMBO J., 27, 1458-1468.
[Yoshida 2007] Yoshida, T.; Iizuka, R.; Itami, K.; Yasunaga, T.; Sakuraba, H.; Ohshima, T.; Yohda, M.; Maruyama, T. Comparative analysis of the protein folding activities of two chaperonin subunits of Thermococcus strain KS-1: the effects of beryllium fluoride (2007), Extremophiles, 11, 225-235.
[Hongo 2006] Hongo, K.; Hirai, H.; Uemura, C.; Ono, S.; Tsunemi, J.; Higurashi, T.; Mizobata, T.; Kawata, Y. A novel ATP/ADP hydrolysis activity of hyperthermostable group II chaperonin in the presence of cobalt or manganese ion (2006), FEBS Lett., 580, 34-40.
[Chen 2007] Chen, H.Y.; Chu, Z.M.; Ma, Y.H.; Zhang, Y.; Yang, S.L. Expression and characterization of the chaperonin molecular machine from the hyperthermophilic archaeon Pyrococcus furiosus (2007), J. Basic Microbiol., 47, 132-137.
[Bonshtien 2007] Bonshtien, A.L.; Weiss, C.; Vitlin, A.; Niv, A.; Lorimer, G.H.; Azem, A. Significance of the N-terminal domain for the function of chloroplast cpn20 chaperonin (2007), J. Biol. Chem., 282, 4463-4469.
[Bross 2008] Bross, P.; Naundrup, S.; Hansen, J.; Nielsen, M.N.; Christensen, J.H.; Kruh?ffer, M.; Palmfeldt, J.; Corydon, T.J.; Gregersen, N.; Ang, D.; Georgopoulos, C.; Nielsen, K.L. The Hsp60-(p.V98I) mutation associated with Hereditary Spastic Paraplegia SPG13 compromises chaperonin function both in vitro and in vivo (2008), J. Biol. Chem., 283, 15694-15700.
[Danziger 2006] Danziger, O.; Shimon, L.; Horovitz, A. Glu257 in GroEL is a sensor involved in coupling polypeptide substrate binding to stimulation of ATP hydrolysis (2006), Protein Sci., 15, 1270-1276.
[Chapman 2009] Chapman, E.; Farr, G.W.; Furtak, K.; Horwich, A.L. A small molecule inhibitor selective for a variant ATP-binding site of the chaperonin GroEL (2009), Bioorg. Med. Chem. Lett., 19, 811-813.
[Hirai 2008] Hirai, H.; Noi, K.; Hongo, K.; Mizobata, T.; Kawata, Y. Functional characterization of the recombinant group II chaperonin alpha from Thermoplasma acidophilum (2008), J. Biochem., 143, 505-515.
[Kanzaki 2008] Kanzaki, T.; Iizuka, R.; Takahashi, K.; Maki, K.; Masuda, R.; Sahlan, M.; Yebenes, H.; Valpuesta, J.M.; Oka, T.; Furutani, M.; Ishii, N.; Kuwajima, K.; Yohda, M. Sequential action of ATP-dependent subunit conformational change and interaction between helical protrusions in the closure of the built-in lid of group II chaperonins (2008), J. Biol. Chem., 283, 34773-34784.
[Li 2009] Li, Y.; Gao, X.; Chen, L. GroEL Recognizes an amphipathic helix and binds to the hydrophobic side (2009), J. Biol. Chem., 284, 4324-4331.
[Tehver 2008] Tehver, R.; Thirumalai, D. Kinetic model for the coupling between allosteric transitions in GroEL and substrate protein folding and aggregation (2008), J. Mol. Biol., 377, 1279-1295.
[BRENDA reference 699544] BRENDA reference 699544 
[Clare 2009] Clare, D.K.; Bakkes, P.J.; van Heerikhuizen, H.; van der Vies, S.M.; Saibil, H.R. Chaperonin complex with a newly folded protein encapsulated in the folding chamber (2009), Nature, 457, 107-110.
[Grason 2008] Grason, J.P.; Gresham, J.S.; Lorimer, G.H. Setting the chaperonin timer: a two-stroke, two-speed, protein machine (2008), Proc. Natl. Acad. Sci. USA, 105, 17339-17344.
[Chapman 2008] Chapman, E.; Farr, G.W.; Fenton, W.A.; Johnson, S.M.; Horwich, A.L. Requirement for binding multiple ATPs to convert a GroEL ring to the folding-active state (2008), Proc. Natl. Acad. Sci. USA, 105, 19205-19210.
[Chaudhuri 2009] Chaudhuri, T.K.; Verma, V.K.; Maheshwari, A. GroEL assisted folding of large polypeptide substrates in Escherichia coli: Present scenario and assignments for the future (2009), Prog. Biophys. Mol. Biol., 99, 42-50.
[Hosono 2008] Hosono, K.; Ueno, T.; Taguchi, H.; Motojima, F.; Zako, T.; Yoshida, M.; Funatsu, T. Kinetic analysis of conformational changes of GroEL based on the fluorescence of tyrosine 506 (2008), Protein J., 27, 461-468.
[Kanno 2009] Kanno, R.; Koike-Takeshita, A.; Yokoyama, K.; Taguchi, H.; Mitsuoka, K. Cryo-EM structure of the native GroEL-GroES complex from thermus thermophilus encapsulating substrate inside the cavity (2009), Structure, 17, 287-293.
[Luo 2009] Luo, H.; Laksanalamai, P.; Robb, F.T. An exceptionally stable group II chaperonin from the hyperthermophile Pyrococcus furiosus (2009), Arch. Biochem. Biophys., 486, 12-18.
[Noi 2009] Noi, K.; Hirai, H.; Hongo, K.; Mizobata, T.; Kawata, Y. A potentially versatile nucleotide hydrolysis activity of group II chaperonin monomers from Thermoplasma acidophilum (2009), Biochemistry, 48, 9405-9415.
[Chen 2009] Chen, H.Y.; Tan, X.L.; Lu, J.; Zhang, C.X.; Zhang, Y.; Yang, S.L. Characterization of ATPase activity of class II chaperonin from the hyperthermophilic archaeon Pyrococcus furiosus (2009), Biotechnol. Lett., 31, 1753-1758.
[Pan 2010] Pan, X.; Reissman, S.; Douglas, N.R.; Huang, Z.; Yuan, D.S.; Wang, X.; McCaffery, J.M.; Frydman, J.; Boeke, J.D. Trivalent arsenic inhibits the functions of chaperonin complex (2010), Genetics, 186, 725-734.
[McCormack 2009] McCormack, E.A.; Altschuler, G.M.; Dekker, C.; Filmore, H.; Willison, K.R. Yeast phosducin-like protein 2 acts as a stimulatory co-factor for the folding of actin by the chaperonin CCT via a ternary complex (2009), J. Mol. Biol., 391, 192-206.
[Amit 2010] Amit, M.; Weisberg, S.J.; Nadler-Holly, M.; McCormack, E.A.; Feldmesser, E.; Kaganovich, D.; Willison, K.R.; Horovitz, A. Equivalent mutations in the eight subunits of the chaperonin CCT produce dramatically different cellular and gene expression phenotypes (2010), J. Mol. Biol., 401, 532-543.
[Kim 2010] Kim, S.Y.; Miller, E.J.; Frydman, J.; Moerner, W.E. Action of the chaperonin GroEL/ES on a non-native substrate observed with single-molecule FRET (2010), J. Mol. Biol., 401, 553-563.
[Tokuriki 2009] Tokuriki, N.; Tawfik, D.S. Chaperonin overexpression promotes genetic variation and enzyme evolution (2009), Nature, 459, 668-673.
[Zhang 2010] Zhang, J.; Baker, M.L.; Schroeder, G.F.; Douglas, N.R.; Reissmann, S.; Jakana, J.; Dougherty, M.; Fu, C.J.; Levitt, M.; Ludtke, S.J.; Frydman, J.; Chiu, W. Mechanism of folding chamber closure in a group II chaperonin (2010), Nature, 463, 379-383.
[Seixas 2010] Seixas, C.; Cruto, T.; Tavares, A.; Gaertig, J.; Soares, H. CCTalpha and CCTdelta chaperonin subunits are essential and required for cilia assembly and maintenance in Tetrahymena (2010), PLoS ONE, 5, e10704.
[Douglas 2011] Douglas, N.R.; Reissmann, S.; Zhang, J.; Chen, B.; Jakana, J.; Kumar, R.; Chiu, W.; Frydman, J. Dual action of ATP hydrolysis couples lid closure to substrate release into the group II chaperonin chamber (2011), Cell, 144, 240-252.
[Clare 2012] Clare, D.K.; Vasishtan, D.; Stagg, S.; Quispe, J.; Farr, G.W.; Topf, M.; Horwich, A.L.; Saibil, H.R. ATP-triggered conformational changes delineate substrate-binding and -folding mechanics of the GroEL chaperonin (2012), Cell, 149, 113-123.
[Tyagi 2010] Tyagi, N.K.; Fenton, W.A.; Horwich, A.L. ATP-triggered ADP release from the asymmetric chaperonin GroEL/GroES/ADP7 is not the rate-limiting step of the GroEL/GroES reaction cycle (2010), FEBS Lett., 584, 951-953.
[Stuart 2011] Stuart, S.F.; Leatherbarrow, R.J.; Willison, K.R. A two-step mechanism for the folding of actin by the yeast cytosolic chaperonin (2011), J. Biol. Chem., 286, 178-184.
[Illingworth 2011] Illingworth, M.; Ramsey, A.; Zheng, Z.; Chen, L. Stimulating the substrate folding activity of a single ring GroEL variant by modulating the cochaperonin GroES (2011), J. Biol. Chem., 286, 30401-30408.
[Chen 2011] Chen, J.; Makabe, K.; Nakamura, T.; Inobe, T.; Kuwajima, K. Dissecting a bimolecular process of MgATP2- binding to the chaperonin GroEL (2011), J. Mol. Biol., 410, 343-356.
[Zhang 2011] Zhang, J.; Ma, B.; DiMaio, F.; Douglas, N.R.; Joachimiak, L.A.; Baker, D.; Frydman, J.; Levitt, M.; Chiu, W. Cryo-EM structure of a group II chaperonin in the prehydrolysis ATP-bound state leading to lid closure (2011), Structure, 19, 633-639.
[Tan 2015] Tan, L.; Hu, M.; Yu, S.; Wang, X.; Lu, F.; Liu, F.; Qiu, X.; Song, C.; Sun, Y.; Ding, C. Characterization of the chaperonin GroEL in Mycoplasma gallisepticum (2015), Arch. Microbiol., 197, 235-244.
[Illingworth 2015] Illingworth, M.; Salisbury, J.; Li, W.; Lin, D.; Chen, L. Effective ATPase activity and moderate chaperonin-cochaperonin interaction are important for the functional single-ring chaperonin system (2015), Biochem. Biophys. Res. Commun., 466, 15-20.
[Melkani 2012] Melkani, G.C.; Sielaff, R.; Zardeneta, G.; Mendoza, J.A. Interaction of oxidized chaperonin GroEL with an unfolded protein at low temperatures (2012), Biosci. Rep., 32, 299-303.
[Skjaerven 2015] Skjaerven, L.; Cuellar, J.; Martinez, A.; Valpuesta, J.M. Dynamics, flexibility, and allostery in molecular chaperonins (2015), FEBS Lett., 589, 2522-2532.
[Koike-Takeshita 2014] Koike-Takeshita, A.; Mitsuoka, K.; Taguchi, H. Asp-52 in combination with Asp-398 plays a critical role in ATP hydrolysis of chaperonin GroEL (2014), J. Biol. Chem., 289, 30005-30011.
[Saibil 2013] Saibil, H.R.; Fenton, W.A.; Clare, D.K.; Horwich, A.L. Structure and allostery of the chaperonin GroEL (2013), J. Mol. Biol., 425, 1476-1487.
[Haldar 2015] Haldar, S.; Gupta, A.J.; Yan, X.; Milicic, G.; Hartl, F.U.; Hayer-Hartl, M. Chaperonin-assisted protein folding: relative population of asymmetric and symmetric GroEL:GroES complexes (2015), J. Mol. Biol., 427, 2244-2255.
[Dalton 2015] Dalton, K.M.; Frydman, J.; Pande, V.S. The dynamic conformational cycle of the group I chaperonin C-termini revealed via molecular dynamics simulation (2015), PLoS ONE, 10, e0117724.
[Hayer-Hartl 2016] Hayer-Hartl, M.; Bracher, A.; Hartl, F.U. The GroEL-GroES chaperonin machine: a nano-cage for protein folding (2016), Trends Biochem. Sci., 41, 62-76.
[Semenyuk 2016] Semenyuk, P.I.; Orlov, V.N.; Sokolova, O.S.; Kurochkina, L.P. New GroEL-like chaperonin of bacteriophage OBP Pseudomonas fluorescens suppresses thermal protein aggregation in an ATP-dependent manner (2016), Biochem. J., 473, 2383-2393 .
[Willison 2018] Willison, K.R. The structure and evolution of eukaryotic chaperonin-containing TCP-1 and its mechanism that folds actin into a protein spring (2018), Biochem. J., 475, 3009-3034 .
[Semenyuk 2015] Semenyuk, P.I.; Orlov, V.N.; Kurochkina, L.P. Effect of chaperonin encoded by gene 146 on thermal aggregation of lytic proteins of bacteriophage EL Pseudomonas aeruginosa (2015), Biochemistry (Moscow), 80, 172-179 .
[Troesch 2015] Troesch, R.; Muehlhaus, T.; Schroda, M.; Willmund, F. ATP-dependent molecular chaperones in plastids - more complex than expected (2015), Biochim. Biophys. Acta, 1847, 872-888 .
[Suzuki 2016] Suzuki, Y.; Yura, K. Conformational shift in the closed state of GroEL induced by ATP-binding triggers a transition to the open state (2016), Biophys. Physicobiol., 13, 127-134 .
[Mizobata 2018] Mizobata, T.; Kawata, Y. The versatile mutational repertoire of Escherichia coli GroEL, a multidomain chaperonin nanomachine (2018), Biophys. Rev., 10, 631-640 .
[Zhang 2016] Zhang, S.; Zhou, H.; Yu, F.; Bai, C.; Zhao, Q.; He, J.; Liu, C. Structural insight into the cooperation of chloroplast chaperonin subunits (2016), BMC Biol., 14, 29 .
[Yan 2018] Yan, X.; Shi, Q.; Bracher, A.; Milicic, G.; Singh, A.K.; Hartl, F.U.; Hayer-Hartl, M. GroEL ring separation and exchange in the chaperonin reaction (2018), Cell, 172, 605-617.e11 .
[Shoemark 2018] Shoemark, D.K.; Sessions, R.B.; Brancaccio, A.; Bigotti, M.G. Intraring allostery controls the function and assembly of a hetero-oligomeric class II chaperonin (2018), FASEB J., 32, 2223-2234 .
[Ogawa 2018] Ogawa, N.; Yamamoto, Y.Y.; Abe, K.; Sekiguchi, H.; Sasaki, Y.C.; Ishikawa, A.; Frydman, J.; Yohda, M. Time-resolved measurement of the ATP-dependent motion of the group II chaperonin by diffracted electron tracking (2018), Int. J. Mol. Sci., 19, E950 .
[Gao 2015] Gao, L.; Imanaka, T.; Fujiwara, S. A mutant chaperonin that is functional at lower temperatures enables hyperthermophilic archaea to grow under cold-stress conditions (2015), J. Bacteriol., 197, 2642-2652 .
[Chilukoti 2016] Chilukoti, N.; Kumar, C.M.; Mande, S.C. GroEL2 of Mycobacterium tuberculosis Reveals the Importance of Structural Pliability in Chaperonin Function (2016), J. Bacteriol., 198, 486-497 .
[Illingworth 2017] Illingworth, M.; Hooppaw, A.J.; Ruan, L.; Fisher, D.J.; Chen, L. Biochemical and genetic analysis of the Chlamydia GroEL chaperonins (2017), J. Bacteriol., 199, e00844-16 .
[Molugu 2015] Molugu, S.K.; Li, J.; Bernal, R.A. Separation of E. coli chaperonin groEL from beta-galactosidase without denaturation (2015), J. Chromatogr. B Analyt. Technol. Biomed. Life Sci., 1007, 93-99 .
[An 2016] An, Y.J.; Rowland, S.E.; Robb, F.T.; Cha, S.S. Purification, crystallization, and preliminary X-ray crystallographic analysis of the group III chaperonin from Carboxydothermus hydrogenoformans (2016), J. Microbiol., 54, 440-444 .
[Lopez 2015] Lopez, T.; Dalton, K.; Frydman, J. The mechanism and function of group II chaperonins (2015), J. Mol. Biol., 427, 2919-2930 .
[Yamamoto 2016] Yamamoto, D.; Ando, T. Chaperonin GroEL-GroES functions as both alternating and non-alternating engines (2016), J. Mol. Biol., 428, 3090-3101 .
[Korobko 2016] Korobko, I.; Nadler-Holly, M.; Horovitz, A. Transient kinetic analysis of ATP hydrolysis by the CCT/TRiC chaperonin (2016), J. Mol. Biol., 428, 4520-4527 .
[An 2017] An, Y.J.; Rowland, S.E.; Na, J.H.; Spigolon, D.; Hong, S.K.; Yoon, Y.J.; Lee, J.H.; Robb, F.T.; Cha, S.S. Structural and mechanistic characterization of an archaeal-like chaperonin from a thermophilic bacterium (2017), Nat. Commun., 8, 827 .
[Lorimer 2018] Lorimer, G.H.; Fei, X.; Ye, X. The GroEL chaperonin a protein machine with pistons driven by ATP binding and hydrolysis (2018), Philos. Trans. R. Soc. Lond. B Biol. Sci., 373, 20170179 .
[Mao 2015] Mao, J.; Chi, W.; Ouyang, M.; He, B.; Chen, F.; Zhang, L. PAB is an assembly chaperone that functions downstream of chaperonin 60 in the assembly of chloroplast ATP synthase coupling factor 1 (2015), Proc. Natl. Acad. Sci. USA, 112, 4152-4157 .
[Gruber 2017] Gruber, R.; Levitt, M.; Horovitz, A. Sequential allosteric mechanism of ATP hydrolysis by the CCT/TRiC chaperone is revealed through Arrhenius analysis (2017), Proc. Natl. Acad. Sci. USA, 114, 5189-5194 .
[Wang 2018] Wang, X.; Chen, H.; Lu, X.; Chi, H.; Li, S.; Huang, F. Probing the interaction mechanisms between transmembrane peptides and the chaperonin GroEL with fluorescence anisotropy (2018), Spectrochim. Acta A.Mol. Biomol. Spectrosc., 194, 1-7 .
[Boshoff 2015] Boshoff, A. Chaperonin-co-chaperonin interactions (2015), Subcell. Biochem., 78, 153-178 .
[Yusof 2019] Yusof, N.A.; Kamaruddin, S.; Abu Bakar, F.D.; Mahadi, N.M.; Abdul Murad, A.M. Structural and functional insights into TRiC chaperonin from a psychrophilic yeast, Glaciozyma antarctica (2019), Cell Stress Chaperones, 24, 351-368 .
[Pouchucq 2018] Pouchucq, L.; Lobos-Ruiz, P.; Araya, G.; Valpuesta, J.M.; Monasterio, O. The chaperonin CCT promotes the formation of fibrillar aggregates of gamma-tubulin (2018), Biochim. Biophys. Acta Proteins Proteom., 1866, 519-526.
[Chen 2023] Chen, Y.; Kang, J.; Zhen, R.; Zhang, L.; Chen, C. A genome-wide CRISPR screen identifies the CCT chaperonin as a critical regulator of vesicle trafficking (2023), FASEB J., 37, e22757.
[Zhao 2018a] Zhao, Q.; Liu, C. Chloroplast chaperonin An intricate protein folding machine for photosynthesis (2018), Front. Mol. Biosci., 4, 98.
[Vitlin Gruber 2018] Vitlin Gruber, A.; Vugman, M.; Azem, A.; Weiss, C.E. Reconstitution of pure chaperonin hetero-oligomer preparations in vitro by temperature modulation (2018), Front. Mol. Biosci., 5, 5-5.
[Puri 2019] Puri, S.; Chaudhuri, T.K. Improvement of structural stability and functional efficiency of chaperonin GroEL mediated by mixed salt (2019), Int. J. Biol. Macromol., 129, 792-798.
[Singh 2020] Singh, A.K.; Balchin, D.; Imamoglu, R.; Hayer-Hartl, M.; Hartl, F.U. Efficient catalysis of protein folding by GroEL/ES of the obligate chaperonin substrate MetF (2020), J. Mol. Biol., 432, 2304-2318.
[Rodriguez-Vazquez 2021] Rodriguez-Vazquez, M.; Muniz-Lino, M.A.; Shibayama, M.; Cruz-Tapia, R.O.; Portilla-Robertson, J.; Ortiz-Garcia, J.Z.; Martinez-Ricardez, A.L.; Liceaga-Escalera, C.; Rodriguez, M.A. Overexpression and extra-mitochondrial localization of the chaperonin Hsp60 in ameloblastoma (2021), J. Oral Biosci., 63, 271-277.
[Cuellar 2019] Cuellar, J.; Ludlam, W.G.; Tensmeyer, N.C.; Aoba, T.; Dhavale, M.; Santiago, C.; Bueno-Carrasco, M.T.; Mann, M.J.; Plimpton, R.L.; Makaju, A.; Franklin, S.; Willardson, B.M.; Valpuesta, J.M. Structural and functional analysis of the role of the chaperonin CCT in mTOR complex assembly (2019), Nat. Commun., 10, 2865.
[Zhao 2018b] Zhao, Y.; Dabrowski-Tumanski, P.; Niewieczerzal, S.; Sulkowska, J.I. The exclusive effects of chaperonin on the behavior of proteins with 52 knot (2018), PLoS Comput. Biol., 14, e1005970.
[Bracher 2020] Bracher, A.; Paul, S.S.; Wang, H.; Wischnewski, N.; Hartl, F.U.; Hayer-Hartl, M. Structure and conformational cycle of a bacteriophage-encoded chaperonin (2020), PLoS ONE, 15, e0230090.
[Wang 2019] Wang, J.; Enriquez, A.S.; Li, J.; Rodriguez, A.; Holguin, B.; Von Salzen, D.; Bhatt, J.M.; Bernal, R.A. MitCHAP-60 and hereditary spastic paraplegia SPG-13 arise from an inactive hsp60 chaperonin that fails to fold the ATP synthase beta-subunit (2019), Sci. Rep., 9, 12300.